HIRIP3: innate immunity interactions
Curated in InnateDB. Organism: Homo sapiens.

Phosphorylation of HIRIP3 by SRPK1 (phosphorylation reaction; SRPK1 as enzyme, HIRIP3 as enzyme target). protein kinase assay, PMID 23602568